MST1R
Organism: Homo sapiens
Modification: phosphorylation
Protein name: Macrophage-stimulating protein receptor

Substrates and sites (the sources may list a subunit or partner of the modifying enzyme):
GJB1: Tyr243 [PhosphoSite]
MET: Tyr1234 [BEL-Large-Corpus, PhosphoSite; PMID 10871856]; Tyr1235 [PhosphoSite]; Tyr1252 [HPRD, PhosphoSite, phosphoELM]; Tyr1253 [HPRD, PhosphoSite, phosphoELM]; Tyr1349 [BEL-Large-Corpus, PhosphoSite; PMID 10871856]; Tyr1356 [BEL-Large-Corpus, PhosphoSite; PMID 10871856]; Tyr1367 [HPRD, PhosphoSite, phosphoELM]; Tyr1374 [HPRD, PhosphoSite, phosphoELM]
MST1R: Tyr1198 [KEA, RLIMS-P; PMID 16103119, 24739671]; Tyr1238 [HPRD, KEA, PhosphoSite, RLIMS-P, phosphoELM; PMID 10871856, 24086167]; Tyr1239 [HPRD, KEA, PhosphoSite, phosphoELM; PMID 10871856]; Tyr1288 [KEA; PMID 16103119]; Tyr1353 [HPRD, KEA, PhosphoSite, phosphoELM; PMID 10871856]; Tyr1360 [HPRD, KEA, PhosphoSite, phosphoELM; PMID 10871856]